Caption: ERAD mechanism for misfolded glycoprotein through the HRD-1/SEL-1L complex. Triglycosylated form of protein-bound oligosaccharide (Gl3Man9GlcNac2) is processed by glucosidase enzymes (GluI/II) that cleaves off two glucose molecules. This is followed by cycles of interaction between the nascent protein and lectins such as Calnexin and Calreticulin (CNX/CRT), that binds specifically to monoglucosylated oligosaccharides (GlMan9GlcNac2) and ensure the proper folding of newly synthesized protein. This cycling effect is generated by the enzyme UDP-glucose:glycoprotein glucosyltransferase (UGGT), that transfers back a glucose residue to the improperly folded protein to enable further encounters with the ER chaperones (CNX/CRT). A properly folded protein is then released after the cleavage of the remaining glucose molecule. Properly formed protein is dispatched to its functional destination, while misfolded protein that cannot reach its mature form will undergo mannose cleavage by ER α1,2-mannosidase I (ERMan1), which produces Man8GlcNAc2. Terminal mannose cleavage (α mannose) function as a recognition signal for ERAD lectins OS-9 and XTP3-B that recognize and binds to exposed mannose residues after cleavage of α mannose. The three chaperones EDEM1, OS9 and XTP3-B function together as recognition complex that interacts with misfolded proteins and the HRD-1/SEL-1L retrotranslocation channel. Derlins which are candidates for the translocon channel also interacts with the EDEMs and facilitates the interaction of EDEMs with cytosolic AAA-ATPase p97, that provides ATP hydrolysis for successful extraction of mutant proteins. Retrotranslocation is coupled by Uniquitination, a process that targets proteins for degradation by 26S proteasome by tagging them with ubiquitin chains.
Paper: Endoplasmic Reticulum Associated Protein Degradation (ERAD) in the Pathology of Diseases Related to TGFβ Signaling Pathway: Future Therapeutic Perspectives. Nesrin Gariballa, et al. Front Mol Biosci. 2020;7:575608. PMC7658374, FIGURE 2
Pathway figure: ERAD mechanism for misfolded glycoprotein through the HRD-1/SEL-1L complex
